L-leucine biosynthesis in Scheffersomyces stipitis (strain ATCC 58785 / CBS 6054 / NBRC 10063 / NRRL Y-11545) (Yeast) (Pichia stipitis)

Class: Amino-acid biosynthesis

Sub-pathway: L-leucine from 3-methyl-2-oxobutanoate
Step 3 of 4: 3-isopropylmalate dehydrogenase, gene LEU2, UniProt O94114, EC 1.1.1.85
  (2R,3S)-3-isopropylmalate + NAD(+) = 4-methyl-2-oxopentanoate + CO2 + NADH [RHEA:32271]
  Cofactors: Mg(2+), Mn(2+)
  Location: Cytoplasm
  Function: Catalyzes the oxidation of 3-carboxy-2-hydroxy-4-methylpentanoate (3-isopropylmalate) to 3-carboxy-4-methyl-2-oxopentanoate. The product decarboxylates to 4-methyl-2 oxopentanoate.
